Organism: Methanothermobacter thermautotrophicus (strain ATCC 29096 / DSM 1053 / JCM 10044 / NBRC 100330 / Delta H) (Methanobacterium thermoautotrophicum)

Sub-pathway: D-ribose 5-phosphate from D-ribulose 5-phosphate (non-oxidative stage)
Step 1 of 1: Ribose-5-phosphate isomerase A, gene rpiA (MTH_608), UniProt P72012, EC 5.3.1.6
  aldehydo-D-ribose 5-phosphate = D-ribulose 5-phosphate [RHEA:14657]
  Function: Catalyzes the reversible conversion of ribose-5-phosphate to ribulose 5-phosphate.
  Evidence for the pathway: by sequence model

Pathway: pentose phosphate pathway (carbohydrate degradation) in Methanothermobacter thermautotrophicus (strain ATCC 29096 / DSM 1053 / JCM 10044 / NBRC 100330 / Delta H) (Methanobacterium thermoautotrophicum).
